Reaction: 5-phospho-alpha-D-ribose 1-diphosphate + N(6)-dimethylallyladenine = diphosphate + N(6)-(dimethylallyl)adenosine 5'-phosphate
Mass and charge balanced.
Compounds:
- 5-phospho-alpha-D-ribose 1-diphosphate (MNXM1104453; chebi:58017), C5H8O14P3, charge -5, SMILES O=P([O-])([O-])OC[C@H]1O[C@H](OP(=O)([O-])OP(=O)([O-])[O-])[C@H](O)[C@@H]1O
- N(6)-dimethylallyladenine (MNXM727256; chebi:17660), C10H13N5, charge 0, SMILES CC(C)=CCNC1=C2N=CNC2=NC=N1
- diphosphate (MNXM11; chebi:33019), HO7P2, charge -3, SMILES [H]OP(=O)([O-])OP(=O)([O-])[O-]
- N(6)-(dimethylallyl)adenosine 5'-phosphate (MNXM2134; chebi:57526), C15H20N5O7P, charge -2, SMILES CC(C)=CCNC1=NC=NC2=C1N=CN2[C@@H]1O[C@H](COP(=O)([O-])[O-])[C@@H](O)[C@H]1O

The same reaction in each source database:
- SABIO-RK: 5-Phospho-alpha-D-ribose 1-diphosphate + N6-(delta2-Isopentenyl)-adenine = Diphosphate + N6-(delta2-Isopentenyl)-adenosine 5'-monophosphate

Names: adenine phosphoribosyltransferase
EC numbers: 2.4.2.7 (adenine phosphoribosyltransferase)
Source identifiers: SABIO-RK 14137
MetaNetX MNXR172042
